High expression of CCNB1 driven by ncRNAs is associated with a poor prognosis and tumor immune infiltration in breast cancer
High expression of CCNB1 driven by ncRNAs is associated with a poor prognosis and tumor immune infiltration in breast cancer. Hongtao Fu, et al. Aging (Albany NY). 2022 Aug 31;14(16):6780-6795. PMC9467392, F7

PPI network and KEGG pathway analysis. (A) PPI network of the significant genes in BC. (a) The PPI network was constructed using 40 genes selected from the string web database. (b) Construction of CCNB1 subnetwork of PPI. (B) KEGG pathway analysis; CCNB1 are involved in the cell cycle. Abbreviations: DEGs: differentially expressed genes; GO: Gene Ontology; KEGG: Kyoto Encyclopedia of Genes and Genomes; PPI: protein-protein interaction.

Text mining of the figure suggests these Homo sapiens genes: ASPH, MFAP4, MAL, CYC1, PCNA, ME1
